MNXR179882: R_L_tyrosine_NADPH_oxygen_oxidoreductase__N_hydroxylating__decarboxylating_

Reaction: (Z)-(4-hydroxyphenyl)acetaldehyde oxime + CO2 + NADP(+) + H2O = O2 + NADPH + L-tyrosine
Not balanced or not checked.

The same reaction in each source database:
- ModelSEED rxn31547 (R_L_tyrosine_NADPH_oxygen_oxidoreductase__N_hydroxylating__decarboxylating_; R_L_tyrosine_NADPH_oxygen_oxidoreductase_N_hydroxylating__decarboxylating_; R_R08656_c): NADPH + O2 + L-Tyrosine = H2O + NADP + CO2 + H+ + (Z)-4-Hydroxyphenylacetaldehyde-oxime
